Curated chemical-gene interactions, Comparative Toxicogenomics Database
Organism: Homo sapiens

The compound results in decreased activity of protein:
- SLC6A2, SLC6A3 (PMID 30776375)

Interactions in context:
- SLC6A2 protein results in increased uptake of the compound (PMID 30776375)
- the compound inhibits the reaction [SLC6A3 protein results in increased uptake of Dopamine] (PMID 30776375)
- SLC6A3 protein results in increased uptake of the compound (PMID 30776375)
- the compound inhibits the reaction [SLC6A4 protein results in increased uptake of Serotonin] (PMID 30776375)

Compound: 4-methylaminorex (MeSH C000081)
